Outer membrane usher protein YehB (yehB, b2109, UniProt P33341)

Organism: Escherichia coli K-12 MG1655
General function: transmembrane transport
Specific function: Part of the yehABCD fimbrial operon. Could contribute to adhesion to various surfaces in specific environmental niches. Probably involved in the export and assembly of fimbrial subunits across the outer membrane.

Gene Ontology:
Function: cell outer membrane; cellular response to DNA damage stimulus; fimbrial usher porin activity; integral component of membrane; pilus assembly; transmembrane transport